OptFlux repository model iCyh755: Drug metabolism - other enzymes
Organism: an organism that the file does not name
1 reaction and 1 gene.
The model file names no subsystems; reactions are grouped by the subsystem or pathway that their identifiers have in BiGG, VMH, KEGG or MetaCyc, so a group may be only a fragment of its pathway.

- ATP + 5-Fluorouridine <=> ADP + 5-Fluorouridine monophosphate in the cytosol. ATP:5-fluorouridine 5'-phosphotransferase (EC 2.7.1.48), encoded by Cyan8802_0478.